Candidate Homo sapiens genes, from OCR of the figure and alias matching: SLC28A1, SLC29A1, SLC29A2, SLC28A2, ABCC10, ABCG2, ABCC5, SLC28A3, SLC29A3, CDA, DCK, DCTD, HELB, POLA2, RRM1, CTDP1, RRM2, POLE, TYMS, POLR2A, RRM2B, NDP

Caption: Schematic diagram of gemcitabine pharmacologic pathway. Key genes that are directly involved in the gemcitabine pharmacologic pathway are shown. Genes in blue have been studied or tested with NSCLC patient samples previously in other publications. Other genes are found from our pathway-based approach. Nine membrane transporters that are included in this study are also shown in this diagram i.e. ABCC10, ABCC5, ABCG2, SLC28A1, SLC28A2, SLC28A3, SLC29A1, SLC29A2 and SLC29A3. The six SNPs which belong to six genes (in red box) were selected as final candidate SNPs in our study
Paper: Discovering novel SNPs that are correlated with patient outcome in a Singaporean cancer patient cohort treated with gemcitabine-based chemotherapy. Vachiranee Limviphuvadh, et al. BMC Cancer. 2018;18:555. PMC5948914, F2
Pathway figure: Gemcitabine pharmacologic pathway
